Glutaral (JAN/USP/INN)
KEGG drug D01120
Also called: Sonacide (TN); Sterihyde L (TN)

Properties:
  Formula: C5H8O2
  Exact mass: 100.0524
  Mol weight: 100.12

Efficacy:
  Disinfectant

Classification:
  Therapeutic category of drugs in Japan > 7  Agents not mainly for therapeutic purpose > 73  Public health agents > 732  Germicides and disinfectants > 7321  Alcohols and aldehydes

Comment:
  Same as: C12518
  Therapeutic category: 7321
  Product: D01120<JP>

Cross-references:
  CAS: 111-30-8
  PubChem: 7848183
  ChEBI: 64276
  PDB-CCD: PTD[PDBj]
  LigandBox: D01120
  J-GLOBAL: J2.454F
